Organism: Burkholderia ambifaria (strain ATCC BAA-244 / DSM 16087 / CCUG 44356 / LMG 19182 / AMMD) (Burkholderia cepacia (strain AMMD))

Sub-pathway: L-glutamate 5-semialdehyde from L-glutamate
Step 1 of 2: Glutamate 5-kinase, gene proB (Bamb_0487), UniProt Q0BIH7, EC 2.7.2.11
  L-glutamate + ATP = L-glutamyl 5-phosphate + ADP [RHEA:14877]
  Location: Cytoplasm
  Function: Catalyzes the transfer of a phosphate group to glutamate to form L-glutamate 5-phosphate.
  Evidence for the pathway: by sequence model
Step 2 of 2: Gamma-glutamyl phosphate reductase, gene proA (Bamb_0552), UniProt Q0BIB2, EC 1.2.1.41
  L-glutamate 5-semialdehyde + phosphate + NADP(+) = L-glutamyl 5-phosphate + NADPH + H(+) [RHEA:19541]
  Location: Cytoplasm
  Function: Catalyzes the NADPH-dependent reduction of L-glutamate 5-phosphate into L-glutamate 5-semialdehyde and phosphate. The product spontaneously undergoes cyclization to form 1-pyrroline-5-carboxylate.
  Evidence for the pathway: by sequence model

Pathway: L-proline biosynthesis (amino-acid biosynthesis) in Burkholderia ambifaria (strain ATCC BAA-244 / DSM 16087 / CCUG 44356 / LMG 19182 / AMMD) (Burkholderia cepacia (strain AMMD)).
